BMP1 (Homo sapiens): relations recorded in Comparative Toxicogenomics Database
This database curates links between chemicals and genes. Its gene-to-gene pairs are inferred by rule, often only because both genes are linked to the same chemical, so the cited papers may not show a direct effect.

BMP1 has its expression controlled by TGFB1 [PMID 30165855].
BMP1 is affected by 17beta-estradiol [PMID 30165855]; 2,2',4,4',5,5'-hexachlorobiphenyl [PMID 20638727]; 4-hydroxynon-2-enal [PMID 12419474]; acrolein [PMID 32699268, 32845096]; alpha-pinene [PMID 32699268]; aluminium oxide [PMID 19464052]; benzo[a]pyrene [PMID 22228805, 27901495, 32234424]; bis(2-ethylhexyl) phthalate [PMID 31163220]; bisphenol A [PMID 31601247]; butanal [PMID 26079696]; cobalt dichloride [PMID 19376846]; dimethylarsinic acid [PMID 17720352]; doxorubicin [PMID 29803840]; graphene oxide [PMID 33219560, 33219569]; methotrexate [PMID 21678067]; nickel atom [PMID 25583101]; ozone [PMID 32699268, 32845096]; paracetamol [PMID 22230336]; phenytoin [PMID 14741686]; potassium chromate [PMID 22714537]; quercetin [PMID 15309432]; sunitinib [PMID 31533062]; tert-butyl hydroperoxide [PMID 12419474]; triclosan [PMID 30510588]; valproic acid [PMID 29154799, 29501571].
BMP1 is affected by volatile organic compound [PMID 32699268]; zoledronic acid [PMID 20977926].